1-Chloro-3-nitrobenzene (cpd20620) in ModelSEED biochemistry

formula C6H4ClNO2, charge 0, mass 157.0; SMILES O=[N+]([O-])c1cccc(Cl)c1; InChIKey KMAQZIILEGKYQZ-UHFFFAOYSA-N

Synonyms: 3-chloronitrobenzene; 3-nitrochlorobenzene; chloro-m-nitrobenzene; m-chloronitrobenzene; m-nitrochlorobenzene; metachloronitrobenzene

KEGG C19364; MetaCyc CPD-18107; ChEBI 82420

Consumed in:
- NADH + O2 + H+ + 1-Chloro-3-nitrobenzene => NAD + Nitrite + 4-Chlorocatechol (rxn40522, EC 1.14.12.23)
- NADH + O2 + H+ + 1-Chloro-3-nitrobenzene => NAD + Nitrite + 3-Chlorocatechol (rxn43315)